L-proline biosynthesis in Leptospira borgpetersenii serovar Hardjo-bovis (strain JB197)

Class: Amino-acid biosynthesis

Sub-pathway: L-glutamate 5-semialdehyde from L-glutamate
Step 2 of 2: Gamma-glutamyl phosphate reductase, gene proA (LBJ_2490), UniProt Q04Q92, EC 1.2.1.41
  L-glutamate 5-semialdehyde + phosphate + NADP(+) = L-glutamyl 5-phosphate + NADPH + H(+) [RHEA:19541]
  Location: Cytoplasm
  Evidence for the pathway: by sequence model
